MNXR133879: cystathionine beta-synthase

Reaction: mercaptoethanol (MNXM1093356) + L-cysteine (MNXM738068) = hydrogen sulfide (MNXM1366460) + S-(2-Hydroxyethyl)-L-cysteine (MNXM169031) + H(+) (MNXM1)
Mass and charge balanced.
EC numbers: 4.2.1.22 (cystathionine beta-synthase)

The same reaction in each source database:
- SABIO-RK 9652: L-Cysteine + 2-Mercaptoethanol = Hydrogen sulfide + S-(2-Hydroxyethyl)-L-cysteine
